Carvedilol
organism not stated, Comparative Toxicogenomics Database, MeSH D000077261

Carvedilol binds to protein:
- ABCB1 (PMID 10783826)
- HTR1A (PMID 2462161)

Carvedilol metabolite binds to protein:
- ABCB1 (PMID 10783826)

Carvedilol results in decreased activity of protein:
- REN (PMID 1974513)

Carvedilol results in decreased expression of protein:
- REN (PMID 2454359)

Interactions in context:
- Carvedilol binds to and results in decreased activity of ADRB1 protein (PMID 10630826, 11336626, 12904089)
- Carvedilol binds to and results in decreased activity of ADRB2 protein (PMID 11336626, 12904089)
- Carvedilol inhibits the reaction [8-Hydroxy-2-(di-n-propylamino)tetralin binds to HTR1A protein] (PMID 2462161)

Effects on cell and tissue processes:
- Carvedilol results in decreased apoptotic process, in Heart (PMID 15816327)
- Carvedilol results in decreased cell population proliferation (PMID 12904089)
- Carvedilol results in decreased glomerular filtration, in Cardiovascular System (PMID 1974513)
- Carvedilol results in decreased glomerular filtration, in Kidney (PMID 2454359)
- Carvedilol inhibits the reaction [Iron results in increased membrane lipid catabolic process], in Brain (PMID 8047557)
- Carvedilol results in decreased regulation of blood pressure, in Cardiovascular System (PMID 1974513, 2454359)
- Carvedilol results in decreased regulation of heart rate, in Cardiovascular System (PMID 1974513)
- Carvedilol results in decreased regulation of heart rate, in Kidney (PMID 2454359)
- Carvedilol results in decreased response to oxidative stress (PMID 15148268)
- Carvedilol affects vasodilation, in Kidney (PMID 2454359)
- Carvedilol results in increased vasodilation, in Kidney (PMID 1974513)
- Carvedilol results in increased vasodilation (PMID 15148268, 2454357)
